sprouty regulation of tyrosine kinase signals
Signed pathway graph from BioCarta. Organism: Homo sapiens.
Genes (14): CBL, EGF, ENG, GRB2, HRAS, MAP2K1, MAP2K2, MAPK1, MAPK3, PTPRB, RAF1, RASA1, SH3KBP1, SRC

- SPRY activates or gives rise to (+) PTPRB; RASA1
- SPRY inhibits (-) HRAS; CBL
- RASA1 activates or gives rise to (+) HRAS
- PTPRB suppresses (-) cell migration (process)
- EGF/EGF R/ubiquitin activates or gives rise to (+) EGF/EGF R/ubiquitin (cytoplasm)
- EGF/EGF R/ubiquitin promotes (+) protein ubiquitination (process)
- EGF/EGF R/ubiquitin (cytoplasm) promotes (+) degradation (process)
- GTP activates or gives rise to (+) GDP; HRAS
- EGF R/SRC/EGF is a complex of EGF R/SRC, EGF
- EGF R/SRC/EGF activates or gives rise to (+) CBL; SHC/GRB2/SOS-1
- EGF R/SRC/EGF promotes (+) protein ubiquitination (process)
- SHC/GRB2/SOS-1 activates or gives rise to (+) HRAS
- HRAS activates or gives rise to (+) RAF1; GDP
- RAF1 activates or gives rise to (+) MAP2K1
- CBL promotes (+) protein ubiquitination (process)
- END promotes (+) protein ubiquitination (process)
- GRB2 promotes (+) protein ubiquitination (process)
- SH3KBP1 promotes (+) protein ubiquitination (process)
- chloroquine suppresses (-) degradation (process)
- leupeptin suppresses (-) degradation (process)
- MAP2K1 activates or gives rise to (+) MAPK3; MAP2K2
- MAP2K2 activates or gives rise to (+) MAPK3; MAP2K2; MAP2K1
- MAPK1 activates or gives rise to (+) MAPK1; MAPK3
- MAPK3 activates or gives rise to (+) MAPK1; MAPK3